The DUF3078 Putative Porin (DUF3078) Family (TC 9.B.168)
========================================================

Transporter Classification Database family. Class 9: Incompletely Characterized Transport Systems; subclass 9.B: Putative transport proteins.

The DUF2078 family consists of putative barrel porins of about 300 - 450 aas and 14 - 22 putative β-TMSs. Members of the family are primarily from Bacteroidetes.